MNXR156865: EX istfrnB

Reaction: Iron bound extracellular staphyloferrin B (MNXM1093258) [side 1] = Iron bound extracellular staphyloferrin B (MNXM1093258) [side 2]
Mass and charge balanced. Transport between compartments.

The same reaction in each source database:
- BiGG EX_istfrnB_e (EX istfrnB): Iron bound extracellular staphyloferrin B [model boundary] = Iron bound extracellular staphyloferrin B [extracellular]
